C8a (MGI:MGI:2668347)
GO-CAM causal activity model. Organism: Mus musculus.

Annotated activities:
- C8a acts causally upstream of or within complement activation [sequence orthology: GO_REF:0000008]
Other statements:
- C8a (part of membrane attack complex) [sequence orthology: GO_REF:0000008]